3-Oxopregnene-20-carboxyl-CoA + Acceptor <=> 3-Oxo-4,17-pregnadiene-20-carboxyl-CoA + Reduced acceptor
KEGG reaction R13472

[Equation]
3-Oxopregnene-20-carboxyl-CoA + Acceptor <=> 3-Oxo-4,17-pregnadiene-20-carboxyl-CoA + Reduced acceptor

[Compounds]
  Acceptor (C00028)
  Reduced acceptor (C00030)
  3-Oxopregnene-20-carboxyl-CoA (C23017, C43H66N7O18P3S)
  3-Oxo-4,17-pregnadiene-20-carboxyl-CoA (C23018)

[Orthologs]
  3-oxo-4-pregnene-20-carboxyl-CoA dehydrogenase alpha subunit (fadE28, K22821)
  3-oxo-4-pregnene-20-carboxyl-CoA dehydrogenase beta subunit (fadE29, K22822)
